A KEGG ortholog group

## Pathways
Cytokine-cytokine receptor interaction (map04060)
Chemokine signaling pathway (map04062)

## Functional classification
KEGG Orthology (KO) > Brite Hierarchies > Protein families: signaling and cellular processes > Cytokines and neuropeptides
Cytokines and neuropeptides > Cytokines > Chemokines

The ortholog described above: C-X-C motif chemokine 16
KEGG ortholog K10035
Symbol: CXCL16

## Genes in model organisms
Homo sapiens (human): CXCL16
Mus musculus (house mouse): Cxcl16
Rattus norvegicus (rat): Cxcl16

## References
Matloubian M et al. A transmembrane CXC chemokine is a ligand for HIV-coreceptor Bonzo. Nat Immunol 1:298-304 (2000) doi:10.1038/79738
